MNXR199420: reaction in the MetaNetX namespace

Reaction: diphosphate + a 6-carboxy-2-demethylmenaquinol = an all-trans-polyisoprenyl diphosphate + 1,4-dihydroxy-6-naphthoate
Not balanced or not checked.
EC numbers: 2.5.1.M27

The same reaction in each source database:
- MetaCyc RXN-22600: an all-trans-polyisoprenyl diphosphate + 1,4-dihydroxy-6-naphthoate => a 6-carboxy-2-demethylmenaquinol + diphosphate
